# yheC to yheD operon

Organism: Bacillus subtilis 168
Source: SubtiWiki

Genes in order:
1. yheC (BSU_09780): ATP-binding spore coat protein
2. yheD (BSU_09770): ATP-binding spore coat protein

Sigma factor: sigE
Activated by: spoIIID
